L-serine biosynthesis in Lactococcus lactis subsp. lactis (strain IL1403) (Streptococcus lactis)

Class: Amino-acid biosynthesis

Sub-pathway: L-serine from 3-phospho-D-glycerate
Step 2 of 3: Phosphoserine aminotransferase, gene serC (LL0603), UniProt Q9CHW5, EC 2.6.1.52
  O-phospho-L-serine + 2-oxoglutarate = 3-phosphooxypyruvate + L-glutamate [RHEA:14329]
  4-(phosphooxy)-L-threonine + 2-oxoglutarate = (R)-3-hydroxy-2-oxo-4-phosphooxybutanoate + L-glutamate [RHEA:16573]
  Cofactors: pyridoxal 5'-phosphate
  Location: Cytoplasm
  Evidence for the pathway: by sequence model
Step 3 of 3: Phosphoserine phosphatase, gene serB (LL0605), UniProt Q9CHW3, EC 3.1.3.3
  O-phospho-L-serine + H2O = L-serine + phosphate [RHEA:21208] PMID:25848029
  O-phospho-D-serine + H2O = D-serine + phosphate [RHEA:24873] PMID:25848029
  Cofactors: Mg(2+)
  Evidence for the pathway: curator inference
